Equation: aurachin C + NADPH + O2 + H(+) = 4-hydroxy-2-methyl-3-oxo-4-[(2E,6E)-farnesyl]-3,4-dihydroquinoline 1-oxide + NADP(+) + H2O
Left side:
- aurachin C: CHEBI:90888; formula C25H33NO2, charge 0; SMILES CC(C)=CCC/C(C)=C/CC/C(C)=C/Cc1c(C)n(O)c2ccccc2c1=O
- NADPH [NADPH(4−)]: CHEBI:57783; formula C21H26N7O17P3, charge -4; SMILES NC(=O)C1=CN([C@@H]2O[C@H](COP(=O)([O-])OP(=O)([O-])OC[C@H]3O[C@@H](n4cnc5c(N)ncnc54)[C@H](OP(=O)([O-])[O-])[C@@H]3O)[C@@H](O)[C@H]2O)C=CC1
- O2 [dioxygen]: CHEBI:15379; formula O2, charge 0; SMILES O=O
- H(+) [hydron]: CHEBI:15378; formula H, charge 1; SMILES [H+]
Right side:
- 4-hydroxy-2-methyl-3-oxo-4-[(2E,6E)-farnesyl]-3,4-dihydroquinoline 1-oxide [4-hydroxy-2-methyl-3-oxo-[(2E,6E)-farnesyl]-3,4-dihydroquinoline-1-oxide]: CHEBI:90785; formula C25H33NO3, charge 0; SMILES CC(C)=CCC/C(C)=C/CC/C(C)=C/CC1(O)C(=O)C(C)=[N+]([O-])c2ccccc21
- NADP(+) [NADP(3−)]: CHEBI:58349; formula C21H25N7O17P3, charge -3; SMILES NC(=O)c1ccc[n+]([C@@H]2O[C@H](COP(=O)([O-])OP(=O)([O-])OC[C@H]3O[C@@H](n4cnc5c(N)ncnc54)[C@H](OP(=O)([O-])[O-])[C@@H]3O)[C@@H](O)[C@H]2O)c1
- H2O [water]: CHEBI:15377; formula H2O, charge 0; SMILES O
Reaction SMILES (left to right): CC(C)=CCC/C(C)=C/CC/C(C)=C/CC1=C(C)N(O)C2=C(C=CC=C2)C1=O.NC(=O)C1=CN([C@@H]2O[C@H](COP(=O)([O-])OP(=O)([O-])OC[C@H]3O[C@@H](N4C=NC5=C4N=CN=C5N)[C@H](OP(=O)([O-])[O-])[C@@H]3O)[C@@H](O)[C@H]2O)C=CC1.O=O.[H+]>>CC(C)=CCC/C(C)=C/CC/C(C)=C/CC1(O)C(=O)C(C)=[N+]([O-])C2=C1C=CC=C2.NC(=O)C1=CC=C[N+]([C@@H]2O[C@H](COP(=O)([O-])OP(=O)([O-])OC[C@H]3O[C@@H](N4C=NC5=C4N=CN=C5N)[C@H](OP(=O)([O-])[O-])[C@@H]3O)[C@@H](O)[C@H]2O)=C1.[H]O[H]
Status: approved, chemically balanced.

Enzymes curated in Swiss-Prot (1 proteins, 1 organisms):
- Allostigmatella aurantiaca (Stigmatella aurantiaca): auaG (H1ZZA4; physiological direction left-to-right; experimental; PMID:22907798)

Literature: PMID:22907798

Enzyme classification: EC 1.14.13.222, aurachin C monooxygenase/isomerase
Cross-references: MetaCyc RXN-17335; KEGG R11383
Comment: Multi-step reaction: RHEA:49008, RHEA:49016 and RHEA:49020.
Rhea entry RHEA:49004.
